Autophagy on cancer immune escape
Role of autophagy on cancer immune escape. Yalan Duan, et al. Cell Commun Signal. 2021;19:91. PMC8424925, F1

Autophagy regulates PD-1/PD-L1 immune checkpoint pathway. The binding of PD-L1 to PD-1 suppresses T cell killing to cancer cells, while PD-L1 undergoes selectively autophagic degradation by H1P1R or p62. In addition, autophagy could be activated by extracellular stimuli such as SA-49, 2-BP, veteporfin resulting in PD-L1 autophagic degradation in cancer cells, consequently, enhances T cell activity and inhibits tumor growth

Possible Mus musculus genes, matched automatically to the figure's text: ap, B3gnt3, Egfr
